EC 3.6.3.5: Zn2+-exporting ATPase (BRENDA)
Reaction: ATP + H2O + Zn2+/in = ADP + phosphate + Zn2+/out
Class: Hydrolases > Acting on acid anhydrides > Acting on acid anhydrides to catalyse transmembrane movement of substances
Synonyms: AtHMA4, ATPase ZntA, CadA, Cd/Zn transporting ATPase, CPx-type Cd/Zn-ATPase, heavy metal ATPase 2, HMA1, HMA2, HMA4, More, NpunR4017, P-type ATPase, P-type Zn2+-ATPase, P1B type ATPase, P1B-ATPase, P1B-type ATPase, SERCA-like ATPase, TcHMA4, zinc-cadmium transporter, zinc-transporting P-type ATPase, Zn(2+)-ATPase, Zn(II)-translocating P-type ATPase, Zn,Cd-transporting P-type ATPase, Zn/Cd-transporting ATPase, Zn2+ -exporting ATPase, Zn2+ transporting P1B-type ATPase, Zn2+-ATPase, Zn2+-transporting P-type ATPase, Zn2+/Cd2+-ATPase, ZntA